Organism: Homo sapiens
Source: UniProt keyword, keyword

Members (12):
1. C3, C5, C7, C8A, C8B, C8G, C9, CFB, CFD, CFH, CFP, VSIG4

Category: Complement alternate pathway